Caption: Major coumarins and their proposed biosynthetic pathway in F. chinensis. The structures of the major bioactive coumarins identified in F. chinensis are shown. The lactone ring of the coumarin scaffold is highlighted in blue. The reactions catalyzed by 2OGD enzymes involved in catalyzing different positions are distinguished in pink and purple, respectively
Paper: A Substrate-Dependent Bifunctional Dioxygenase from Fraxinus chinensis for O-Demethylation and C8-Hydroxylation of Coumarins. Xue-Ping Kong, et al. Molecules. 2026 Jun;31(11). PMC13258316, F1
Pathway figure: Major coumarins and their proposed biosynthetic pathway in F
